PDA1 (SGD:S000000980)
Organism: Saccharomyces cerevisiae S288C
Type: Gene Ontology causal activity model

Annotated activities:
- PDA1 acts in pyruvate decarboxylation to acetyl-CoA [direct assay: PMID 7947791]
- PDA1 acts in pseudohyphal growth [mutant phenotype: PMID 24603354]
- PDA1 has pyruvate dehydrogenase (acetyl-transferring) activity [mutant phenotype: PMID 11589696]
Other statements:
- PDA1 (located in mitochondrial nucleoid) [direct assay: PMID 15692048]
- PDA1 (located in mitochondrion) [high throughput direct assay: PMID 24769239]
- PDA1 (part of pyruvate dehydrogenase complex) [direct assay: PMID 2007123]